A KEGG ortholog group

The ortholog described above: potassium channel subfamily T member 2
KEGG ortholog K04947
Symbol: KCNT2, KNA1.2

[Genes in model organisms]
  Homo sapiens (human): KCNT2
